Proposed model of how endocardial Jarid2 expression regulates myocardial development
Endothelial Jarid2/Jumonji Is Required for Normal Cardiac Development and Proper Notch1 Expression. Matthew R. Mysliwiec, et al. J Biol Chem. 2011 May 13;286(19):17193-17204. PMC3089562, F7

Proposed model of how endocardial Jarid2 expression regulates myocardial development. A, in the wild type mouse at later stages of development, Jarid2 represses Notch1 by binding to the Notch1 +1150-bp locus. Notch1 signaling to the myocardium ceases, and there is a decrease in trabecular proliferation and normal terminal differentiation. B, in the Jarid2 KO mouse at later stages of development, Jarid2 does not bind to the +1150-bp Notch1 locus, and Notch1 remains active. The prolonged activation of the Notch1 pathway results in increased trabecular proliferation and defective terminal differentiation.

Candidate Homo sapiens genes, from OCR of the figure and alias matching: JARID2, NOTCH1, NRG1, ERBB2, ERBB4, CCND1
